# SV2A
Organism: Homo sapiens
Protein name: Synaptic vesicle glycoprotein 2A

Ligands in cell-cell communication lists:
1. LAMA1 (Laminin subunit alpha-1): listed by CellChatDB (via LIANA), CellChatDB v2, NicheNet v1, NicheNet v2, OmniPath ligrecextra; LAMININ signalling; ecm-receptor; KEGG: hsa04512; stimulation
2. LAMA5 (Laminin subunit alpha-5): listed by CellChatDB (via LIANA), CellChatDB v2, NicheNet v2, OmniPath ligrecextra; LAMININ signalling; ecm-receptor; KEGG: hsa04512; stimulation; PMID 10617638
3. LAMA2 (Laminin subunit alpha-2): listed by CellChatDB (via LIANA), CellChatDB v2, OmniPath ligrecextra; LAMININ signalling; ecm-receptor; KEGG: hsa04512; stimulation
4. LAMA3 (Laminin subunit alpha-3): listed by CellChatDB (via LIANA), CellChatDB v2, OmniPath ligrecextra; LAMININ signalling; ecm-receptor; KEGG: hsa04512; stimulation
5. LAMA4 (Laminin subunit alpha-4): listed by CellChatDB (via LIANA), CellChatDB v2, OmniPath ligrecextra; LAMININ signalling; ecm-receptor; KEGG: hsa04512; stimulation
6. LAMB1 (Laminin subunit beta-1): listed by CellChatDB (via LIANA), CellChatDB v2, OmniPath ligrecextra; LAMININ signalling; ecm-receptor; KEGG: hsa04512; stimulation
7. LAMB2 (Laminin subunit beta-2): listed by CellChatDB (via LIANA), CellChatDB v2, OmniPath ligrecextra; LAMININ signalling; ecm-receptor; KEGG: hsa04512; stimulation
8. LAMB3 (Laminin subunit beta-3): listed by CellChatDB (via LIANA), CellChatDB v2, OmniPath ligrecextra; LAMININ signalling; ecm-receptor; KEGG: hsa04512; stimulation
9. LAMC1 (Laminin subunit gamma-1): listed by CellChatDB (via LIANA), CellChatDB v2, OmniPath ligrecextra; LAMININ signalling; ecm-receptor; KEGG: hsa04512; stimulation
10. LAMC2 (Laminin subunit gamma-2): listed by CellChatDB (via LIANA), CellChatDB v2, OmniPath ligrecextra; LAMININ signalling; ecm-receptor; KEGG: hsa04512; stimulation
11. LAMC3 (Laminin subunit gamma-3): listed by CellChatDB (via LIANA), CellChatDB v2, OmniPath ligrecextra; LAMININ signalling; ecm-receptor; KEGG: hsa04512; stimulation